Pathway: L-tryptophan degradation via pyruvate pathway
Organism: Histophilus somni (strain 129Pt) (Haemophilus somnus)

Class: Amino-acid degradation

Sub-pathway: indole and pyruvate from L-tryptophan
Step 1 of 1: Tryptophanase, gene tnaA (HS_0801), UniProt Q0I3R5, EC 4.1.99.1
  L-tryptophan + H2O = indole + pyruvate + NH4(+) [RHEA:19553]
  Cofactors: pyridoxal 5'-phosphate
  Evidence for the pathway: by sequence model
